enviPath rule 2- or 3- substituted Carboxylate > RH + CO2: [#6:6]-[#6;R0;!$(C(N)(CCC(=O)NC(CS)C(=O)NCC([O-])=O)C([O-])=O):1](-[#7,#8:5])-[#6](-[#8-])=O>>[#6:6]-[#6;R0:1]-[#7,#8:5]

[#6:6]-[#6;R0;!$(C(N)(CCC(=O)NC(CS)C(=O)NCC([O-])=O)C([O-])=O):1](-[#7,#8:5])-[#6](-[#8-])=O
[$([#1A]C([#6])(O)C([#8-])=O)]
[#6:6]-[#6;R0:1]-[#7,#8:5]